MNXR133086: xylan 1,4-beta-xylosidase

Reaction: 2,5-Dinitrophenyl-beta-D-xylopyranoside + H2O = 2,5-dinitrophenol + beta-D-xylose
Not balanced or not checked.
Compounds:
- 2,5-Dinitrophenyl-beta-D-xylopyranoside (MNXM164088; sabiorkM:21018)
- H2O (WATER; mnx:WATER), H2O, charge 0, SMILES [H]O[H]
- 2,5-dinitrophenol (MNXM34577; chebi:40810), C6H4N2O5, charge 0, SMILES O=[N+]([O-])C1=CC(O)=C([N+](=O)[O-])C=C1
- beta-D-xylose (MNXM5071; chebi:28161), C5H10O5, charge 0, SMILES O[C@@H]1[C@@H](O)[C@H](O)OC[C@H]1O
EC numbers: 3.2.1.37 (xylan 1,4-beta-xylosidase)

The same reaction in each source database:
- SABIO-RK 6969: H2O + 2,5-Dinitrophenyl-beta-D-xylopyranoside = beta-D-Xylose + 2,5-Dinitrophenol
